Intrinsic resistance to PIM kinase inhibition in AML through p38Alpha-mediated feedback activation of mTOR signaling
Intrinsic resistance to PIM kinase inhibition in AML through p38α-mediated feedback activation of mTOR signaling. Diede Brunen, et al. Oncotarget. 2016 Jun 21;7(25):37407-37419. PMC5122321, F6

AZD1208 treatment inhibits PIM activity; thereby elevating ROS levels which subsequently results in resistance through activation of p38, AKT, and mTOR signaling. Combined treatment of AZD1208 with either a p38 inhibitor (SCIO-469) or an AKT inhibitor (MK2206) prevents feedback activation of mTOR and restores PIM inhibitor sensitivity. Single mTOR inhibitor treatment (AZD8055) also prevents cell growth, indicating the dependency of hematopoietic tumor cells to this pathway.
